MIR548U (Homo sapiens): relations recorded in Comparative Toxicogenomics Database

MIR548U is affected by Licochalcone B [PMID 33647349]; zearalenone [PMID 36828454].